Candidate Homo sapiens genes, from OCR of the figure and alias matching: NRF1, TFAM, SNCA, PINK1, LRRK2, OPA1, MFN2, MFN1

Caption: miRNAs associated with mitochondrial dysfunction in PD. Various miRNAs were involved in the regulation of mitochondrial biogenesis, mitochondrial fission, fusion, mitophagy, electron transport chain by targeting key proteins like PGC-1α, LRRK2, PINK 1, Parkin, DJ-1, and SNCA. miRNAs in red are those that downregulate their respective target whereas those in green upregulate them. Green and red arrows indicate stimulation and inhibition of downstream pathway respectively. Created with BioRender.com.
Paper: Understanding the Involvement of microRNAs in Mitochondrial Dysfunction and Their Role as Potential Biomarkers and Therapeutic Targets in Parkinson’s Disease. Kamatham Pushpa Tryphena, et al. J Alzheimers Dis. 2023;94(Suppl 1):S187-S202. PMC10473154, F1
Pathway figure: Understanding the Involvement of microRNAs in Mitochondrial Dysfunction and Their Role as Potential Biomarkers and Therapeutic Targets in Parkinson’s Disease
